# References for The BlyA Holin (BlyA Holin) Family (TC 1.E.17)

Damman, C.J., C.H. Eggers, D.S. Samuels and H.B. Oliver (2000). Characterization of Borrelia burgdorferi BlyA and BlyB proteins: a prophage-encoded holin-like system. J. Bacteriol. 182: 6791-6797.
Ludwig, A., C. von Rhein, A. Mischke, and V. Brade. (2008). Release of latent ClyA cytolysin from Escherichia coli mediated by a bacteriophage-associated putative holin (BlyA) from Borrelia burgdorferi. Int. J. Med. Microbiol. 298: 473-481.